Chorismate biosynthesis in Synechococcus elongatus (strain ATCC 33912 / PCC 7942 / FACHB-805) (Anacystis nidulans R2)

Class: Metabolic intermediate biosynthesis

Sub-pathway: chorismate from D-erythrose 4-phosphate and phosphoenolpyruvate
Step 5 of 7: Shikimate kinase, gene aroK (Synpcc7942_0894), UniProt Q31PU5, EC 2.7.1.71
  shikimate + ATP = 3-phosphoshikimate + ADP + H(+) [RHEA:13121]
  Cofactors: Mg(2+)
  Location: Cytoplasm
  Evidence for the pathway: by sequence model
Step 6 of 7: 3-phosphoshikimate 1-carboxyvinyltransferase, gene aroA (Synpcc7942_0232), UniProt Q31RQ5, EC 2.5.1.19
  3-phosphoshikimate + phosphoenolpyruvate => 5-O-(1-carboxyvinyl)-3-phosphoshikimate + phosphate [RHEA:21256]
  Location: Cytoplasm
  Function: Catalyzes the transfer of the enolpyruvyl moiety of phosphoenolpyruvate (PEP) to the 5-hydroxyl of shikimate-3-phosphate (S3P) to produce enolpyruvyl shikimate-3-phosphate and inorganic phosphate.
  Evidence for the pathway: by sequence model
Step 7 of 7: Chorismate synthase, gene aroC (Synpcc7942_0212), UniProt Q31RS5, EC 4.2.3.5
  5-O-(1-carboxyvinyl)-3-phosphoshikimate = chorismate + phosphate [RHEA:21020]
  Cofactors: FMNH2
  Evidence for the pathway: by sequence model
